# Ac-RYYRIK-NH2
Type: peptide

Targets:
- NOP receptor [OPRL1] (agonist; pEC50 5.1; human; PMID 9353393)
- NOP receptor [Oprl1] (agonist, partial agonist; pKi 8.8; mouse; PMID 9353393)
- NOP receptor [OPRL1] (agonist, partial agonist; pKi 8.8-9.1; human; PMID 9353393, 12967935)